Organism: Shewanella sp W3-18-1
Source: RegPrecise 3
Regulator type: Transcription factor
Regulation mode: activator
Size: 3 genes in 1 operons
Method: comparative genomics reconstruction; positions are relative to the first gene's start codon

Regulated operons:
- merT-merP-merA. Site: ACTCCGTACTATGGTACGGCAT at -61 (score 6.2). Genes: merT (Sputw3181_3206): Mercury uptake inner membane protein; merP (Sputw3181_3207): Periplasmic mercury(+2) binding protein; merA (Sputw3181_3208): Mercuric ion reductase (EC 1.16.1.1).

Regulon: MerR regulon
Biological process: Mercury resistance
Effector: Mercury ion, (Hg2+)
Regulator family: MerR
Regulator locus tag: Sputw3181_3205
Regulog: MerR - Shewanellaceae
